microRNA: hsa-miR-612
Species: Homo sapiens
Database: miRTarBase
Content: experimentally tested microRNA to target interactions; genes are those of the organism named

Repressed targets with strong evidence (4):
- AKT2 (AKT serine/threonine kinase 2): Immunofluorescence, Luciferase reporter assay, Western blot; Immunohistochemistry, Luciferase reporter assay, qRT-PCR, Western blot (site CCUCACCUUUGUGCC-CAGACCAGGAUUU); Luciferase reporter assay, qRT-PCR, Western blot (site UGCCCAG); PMID 24704424, 23478189, 26158514
- FOXK1 (forkhead box K1): Luciferase reporter assay, Western blotting, Immunohistochemistry (IHC), qRT-PCR; PMID 33027786
- RAP1B (RAP1B, member of RAS oncogene family): Luciferase reporter assay, Western blotting, qRT-PCR (site aaGAACTGTTGCCCAATTCAAa); PMID 32046427
- SP1 (Sp1 transcription factor): Luciferase reporter assay, qRT-PCR, Western blot; PMID 27685621

Tested and not found to be a functional target (1):
- TP53 (tumor protein p53): Luciferase reporter assay, qRT-PCR, Western blot; PMID 20417621

Weak evidence from HITS-CLIP, PMID 19536157 (18):
GRM1 SH3D19 PSMF1 TMEM132E-DT OLR1 TMPRSS11BNL SNRPD3 SHE RNF125 ZNF549 ZNF154 PHF7 CRCP TTC39C TERF1 FSTL3 COA4 STUM

Weak evidence from HITS-CLIP, PMID 21572407 (1):
KHDC4

Weak evidence from HITS-CLIP, PMID 23313552 (27):
- MCTS1 (MCTS1 re-initiation and release factor)
- NAA30 (N-alpha-acetyltransferase 30, NatC catalytic subunit)
- CFAP97D1 (CFAP97 domain containing 1)
- FAHD1 (FAH domain containing oxaloacetate decarboxylase 1)
- ZNF383 (zinc finger protein 383)
- SIX4 (SIX homeobox 4)
- ITPRIPL2 (ITPRIP like 2)
- DDX19B (DEAD-box helicase 19B)
- DOCK7 (dedicator of cytokinesis 7)
- DCTN6 (dynactin subunit 6)
- MRPS21 (mitochondrial ribosomal protein S21)
- OSCAR (osteoclast associated Ig-like receptor)
- PARD6B (par-6 family cell polarity regulator beta)
- GLG1 (golgi glycoprotein 1)
- OR7D2 (olfactory receptor family 7 subfamily D member 2)
- CENPL (centromere protein L)
- AAR2 (AAR2 splicing factor)
- HMX3 (H6 family homeobox 3)
- UBXN2A (UBX domain protein 2A)
- STK4 (serine/threonine kinase 4)
- IRGQ (immunity related GTPase Q)
- TVP23C (trans-golgi network vesicle protein 23 homolog C)
- RTL8C (retrotransposon Gag like 8C)
- IRAK1BP1 (interleukin 1 receptor associated kinase 1 binding protein 1)
- PLXNA3 (plexin A3)
- PPIL4 (peptidylprolyl isomerase like 4)
- PLAC8 (placenta associated 8)

Weak evidence from HITS-CLIP, PMID 23706177 (6):
KCNE4, ZNF292, SUSD5, RPL12, DNAJC28, MIGA1

Weak evidence from HITS-CLIP, PMID 23824327 (58):
- AAK1 (AP2 associated kinase 1)
- ABCF3 (ATP binding cassette subfamily F member 3)
- BBS5 (Bardet-Biedl syndrome 5)
- CHAF1B (chromatin assembly factor 1 subunit B)
- ELOVL6 (ELOVL fatty acid elongase 6)
- ENTPD1 (ectonucleoside triphosphate diphosphohydrolase 1)
- FBXL20 (F-box and leucine rich repeat protein 20)
- FRMD8 (FERM domain containing 8)
- FUS (FUS DNA/RNA binding protein)
- GJD3 (gap junction protein delta 3)
- GK5 (glycerol kinase 5)
- GOSR1 (golgi SNAP receptor complex member 1)
- GOSR2 (golgi SNAP receptor complex member 2)
- GPR75 (G protein-coupled receptor 75)
- HACE1 (HECT domain and ankyrin repeat containing E3 ubiquitin protein ligase 1)
- HAUS3 (HAUS augmin like complex subunit 3)
- HEBP2 (heme binding protein 2)
- IGF2R (insulin like growth factor 2 receptor)
- IMP4 (IMP U3 small nucleolar ribonucleoprotein 4)
- KLHDC8A (kelch domain containing 8A)
- KLK2 (kallikrein related peptidase 2)
- LLGL1 (LLGL scribble cell polarity complex component 1)
- MAGI3 (membrane associated guanylate kinase, WW and PDZ domain containing 3)
- MCCC2 (methylcrotonyl-CoA carboxylase subunit 2)
- MED17 (mediator complex subunit 17)
- MED28 (mediator complex subunit 28)
- MEI1 (meiotic double-stranded break formation protein 1)
- METTL27 (methyltransferase like 27)
- MYBPC1 (myosin binding protein C1)
- MYPN (myopalladin)
- OTUD7B (OTU deubiquitinase 7B)
- PAK4 (p21 (RAC1) activated kinase 4)
- PCCB (propionyl-CoA carboxylase subunit beta)
- POFUT2 (protein O-fucosyltransferase 2)
- POPDC2 (popeye domain cAMP effector 2)
- PRECSIT (p53 regulated carcinoma associated Stat3 activating long intergenic non-protein coding transcript)
- PRSS21 (serine protease 21)
- RIPOR2 (RHO family interacting cell polarization regulator 2)
- RNF135 (ring finger protein 135)
- S1PR2 (sphingosine-1-phosphate receptor 2)
- SBNO1 (strawberry notch homolog 1)
- SELPLG (selectin P ligand)
- SFT2D2 (SFT2 domain containing 2)
- SLC11A2 (solute carrier family 11 member 2)
- SLC25A16 (solute carrier family 25 member 16)
- SLC35E2A (solute carrier family 35 member E2A (pseudogene))
- SORD (sorbitol dehydrogenase)
- STRN3 (striatin 3)
- SUGT1 (SGT1 assembly cochaperone of MIS12 kinetochore complex)
- TBC1D15 (TBC1 domain family member 15)
- TBCCD1 (TBCC domain containing 1)
- TRIM16L (tripartite motif containing 16 like (pseudogene))
- UFM1 (ubiquitin fold modifier 1)
- VEGFC (vascular endothelial growth factor C)
- WASF3 (WASP family member 3)
- ZNF284 (zinc finger protein 284)
- ZNF445 (zinc finger protein 445)
- ZNF554 (zinc finger protein 554)

Weak evidence from HITS-CLIP, PMID 24906430 (1):
GMPR

Weak evidence from HITS-CLIP, PMID 27418678 (4):
- OTULIN (OTU deubiquitinase with linear linkage specificity)
- KLHL11 (kelch like family member 11)
- HSBP1 (heat shock factor binding protein 1)
- COX6B1 (cytochrome c oxidase subunit 6B1)

Weak evidence from HITS-CLIP, PMID 28735896 (5):
- BCAS3 (BCAS3 microtubule associated cell migration factor)
- FURIN (furin, paired basic amino acid cleaving enzyme)
- OCLN (occludin)
- PATZ1 (POZ/BTB and AT hook containing zinc finger 1)
- UQCRFS1 (ubiquinol-cytochrome c reductase, Rieske iron-sulfur polypeptide 1)

Weak evidence from PAR-CLIP, PMID 20371350 (2):
YTHDF1, ACVR2A

Weak evidence from PAR-CLIP, PMID 21572407 (35):
AKR7A2, ATP8B3, CNBP, CXCL10, DNAH10OS, EIF3H, EMC1, F2RL2, FUT1, GAPVD1, GON7, LIMD1, MRPS10, NPY4R, PARP2, PDE12, PEX2, PIK3R1, PON1, PPP1R1A, RPS15A, SACK1F, SLC24A4, SMU1, SSH2,
SSH3, TOR1AIP1, VWA7, WDR13, XRCC2, ZBTB44, ZC3HAV1, ZNF331, ZNF417, ZNF460

Weak evidence from PAR-CLIP, PMID 22012620 (5):
DPY19L3, RUNX1, TMEM86A, TPR, WNT10A

Weak evidence from PAR-CLIP, PMID 22291592 (6):
- GRK6 (G protein-coupled receptor kinase 6)
- BCL11B (BCL11 transcription factor B)
- TLN2 (talin 2)
- PARVB (parvin beta)
- DCTN5 (dynactin subunit 5)
- SYNGR1 (synaptogyrin 1)

Weak evidence from PAR-CLIP, PMID 23446348 (7):
C1orf35, F8A2, F8A3, MLH1, TOMM5, UBB, UGDH

Weak evidence from PAR-CLIP, PMID 23592263 (10):
- PLXND1 (plexin D1)
- IKZF3 (IKAROS family zinc finger 3)
- STMP1 (short transmembrane mitochondrial protein 1)
- ZBTB34 (zinc finger and BTB domain containing 34)
- SRSF3 (serine and arginine rich splicing factor 3)
- KIAA1614 (KIAA1614)
- ARMH3 (armadillo like helical domain containing 3)
- NUFIP2 (nuclear FMR1 interacting protein 2)
- MRI1 (methylthioribose-1-phosphate isomerase 1)
- PSMD3 (proteasome 26S subunit, non-ATPase 3)

Weak evidence from PAR-CLIP, PMID 26701625 (23):
AHCYL2, ATG12, CAPN5, CELF1, CLDN4, DAZAP1, DLG5, FAM53C, FIGNL1, LASP1, MAFK, MID1IP1, MTHFD1, NF2, NTSR1, PCNP, PKM, PSMG4, RALY, SLC7A5, TIRAP, TRAF7, WBP11

Weak evidence from PAR-CLIP, PMID 27292025 (47):
ADGRL1 ARSL BROX CAD CAPZB CARD6 CCDC8 CD300LD CYP4F3 DDX52 DFFB DSEL EVC EXOSC2 FAM117B FBXO47 FOXJ3 HACD2 HERPUD1 KLF10 LAMC3 LIPA LPIN3 MARCHF6 MCRIP2
MTX3 PAPLN PRND PRXL2C RETREG3 RHNO1 RHPN2 RPL14 RPL23 RPL7L1 SMTNL2 TATDN3 TMEM169 TNPO1 TRAPPC2B TRPV1 VHL VHLL WT1 ZNF451 ZNF699 ZNF844
